Causal activity model. Organism: Mus musculus.

1. activity of Vps54 [mutant phenotype: PMID 12182889]
   part of: gene expression [PMID 12182889]

Gene products: Vps54

Model: Vps54 mouse PMID:12182889